Genetic Signature of Spina Bifida Risk from Pathway-Informed Comprehensive Gene-Variant Analysis
A Genetic Signature of Spina Bifida Risk from Pathway-Informed Comprehensive Gene-Variant Analysis. Nicholas J. Marini, et al. PLoS One. 2011;6(11):e28408. PMC3227667, F3

The subset of reactions within the folate metabolic pathway that have been inferred to be relevant to purine biosynthesis based on observations in the literature (see text for details). Genes (balloons) and their cognate enzymatic steps (arrows) are colored either green (beneficial to purine synthesis) or red (detrimental to purine synthesis). The MTHFD1L reaction, responsible for generating mitochondrial formate and beneficial to purine synthesis, is shown in blue because it was not one of the 31 sequenced genes.

Text mining of the figure suggests these Homo sapiens genes: DHFR, MTHFD1, ALDH1L2, MTHFD1L, MTFMT, ALDH1L1, GART, SARDH, SHMT2, SHMT1, DMGDH, ATIC, AMT, MTHFD2
